Automatic matches of the figure's words to Homo sapiens gene names (unchecked): MRC1, RARA, HLA-C, FOS, FOSB, JUN, JUNB, JUND, NFKB1

Caption: In macrophages, sortilin is implicated in antigen scavenging and phagosome maturation. (A) Sortilin and scavenger receptor CD206 are addressed from the TGN to the plasma membrane. In Alternatively Associated Macrophages (AAMs), sortilin can bind extracellular antigens and mediate their endocytosis. Antigens are then degraded in the lysosome, and AAMs being incapable of antigen processing, antigen peptides are not presented to T cells by class 2 MHC. (B) Upon phagocytosis of mycobacteria by macrophages, NF-kB pathway is activated, inducing SORT1 transcription. Sortilin is then transported and vehicles Acid Sphingomyelinase, to early phagosomes. This step is crucial to phagosome maturation and mycobacteria growth arrest and degradation.
Paper: Regulatory Roles of Sortilin and SorLA in Immune-Related Processes. Hugo Talbot, et al. Front Pharmacol. 2018;9:1507. PMC6330335, F3
Pathway figure: In macrophages, sortilin is implicated in antigen scavenging and phagosome maturation
